D-Amino acid (cpd11673) in ModelSEED biochemistry

formula C2H4NO2R, charge 0, mass 74.0; SMILES *[C@@H]([NH3+])C(=O)[O-]

Synonyms: D-alpha-amino acid zwitterions; a D-alpha-amino acid

KEGG C00405; ChEBI 59871

Formed in:
- L-Amino acid <=> D-Amino acid (rxn05955, EC 5.1.1.10)
- H2O + 2 H+ + N-Carbamoyl-D-amino acid <=> CO2 + NH3 + D-Amino acid (rxn06123, EC 3.5.1.77)
- H2O + N-Acyl-D-amino acid <=> Acid + D-Amino acid (rxn06125, EC 3.5.1.81)
- D-Ornithine + 2-Oxo acid <=> 2-Oxo-5-aminovalerate + D-Amino acid (rxn06168, EC 2.6.1.21)
- 2-Oxoglutarate + D-Lysine <=> 2-Oxo-6-aminocaproate + D-Amino acid (rxn06264, EC 2.6.1.21)
- D-Arginine + 2-Oxo acid <=> 2-Oxo-5-guanidinopentanoate + D-Amino acid (rxn06281, EC 2.6.1.21)
- D-Lysine + 2-Oxo acid <=> 2-Oxo-6-aminocaproate + D-Amino acid (rxn11968, EC 2.6.1.21)
- H2O + H+ + N-Acyl-D-amino acid <=> Carboxylic acid + D-Amino acid (rxn39327)
- H2O + a D-aminoacyl-tRNA <=> H+ + D-Amino acid + a tRNA (rxn48870)
- H2O + H+ + an N-acyl-D-amino acid <=> D-Amino acid + a carboxylate (rxn49201)
Consumed in:
- H2O + O2 + D-Amino acid <=> NH3 + H2O2 + 2-Oxo acid (rxn05978, EC 1.4.3.3)
- Pyruvate + D-Amino acid <=> D-Alanine + 2-Oxo acid (rxn05982, EC 2.6.1.21)
- Acetyl-CoA + D-Amino acid <=> CoA + H+ + N-Acetyl-D-amino acid (rxn06124, EC 2.3.1.36)
- H2O + A + D-Amino acid <=> NH3 + AH2 + 2-Oxo acid (rxn07196, EC 1.4.99.1)
- H2O + D-Amino acid + C15602 <=> NH3 + 2-Oxo acid + p-Hydroquinone (rxn16335, EC 1.4.5.1)
- H2O + D-Amino acid + Sulfur-Acceptors <=> NH3 + 2 H+ + Donor-H2 + a 2-oxocarboxylate (rxn49189)
- Acetyl-CoA + D-Amino acid <=> CoA + H+ + an N-acetyl-D-amino acid (rxn49365)
- H2O + O2 + D-Amino acid <=> NH3 + H2O2 + a 2-oxocarboxylate (rxn49435)
- H2O + D-Amino acid + a_quinone <=> NH3 + a quinol + a 2-oxocarboxylate (rxn52196)